MNXR155229: CHMS dehydrogenase

Reaction: 5 Carboxymethyl 2 hydroxymuconiC ACID + NADH = 5 Carboxymethyl 2 hydroxymuconic semialdehyde + NAD(+) + H2O
Not balanced or not checked.
Compounds:
- 5 Carboxymethyl 2 hydroxymuconiC ACID (MNXM1092698; biggM:chm)
- NADH (MNXM10; chebi:57945), C21H27N7O14P2, charge -2, SMILES NC(=O)C1=CN([C@@H]2O[C@H](COP(=O)([O-])OP(=O)([O-])OC[C@H]3O[C@@H](N4C=NC5=C4N=CN=C5N)[C@H](O)[C@@H]3O)[C@@H](O)[C@H]2O)C=CC1
- 5 Carboxymethyl 2 hydroxymuconic semialdehyde (MNXM1092699; biggM:chms)
- NAD(+) (MNXM8; chebi:57540), C21H26N7O14P2, charge -1, SMILES NC(=O)C1=CC=C[N+]([C@@H]2O[C@H](COP(=O)([O-])OP(=O)([O-])OC[C@H]3O[C@@H](N4C=NC5=C4N=CN=C5N)[C@H](O)[C@@H]3O)[C@@H](O)[C@H]2O)=C1
- H2O (WATER; mnx:WATER), H2O, charge 0, SMILES [H]O[H]

The same reaction in each source database:
- BiGG CHMSDH (CHMS dehydrogenase): H+ + Nicotinamide adenine dinucleotide - reduced + 5 Carboxymethyl 2 hydroxymuconiC ACID C8H8O7 = H2O H2O + Nicotinamide adenine dinucleotide + 5 Carboxymethyl 2 hydroxymuconic semialdehyde C8H8O6
